Pathway: vancomycin biosynthesis
Organism: Streptomyces toyocaensis

Class: Antibiotic biosynthesis

Member: 3,5-dihydroxyphenylacetyl-CoA synthase, UniProt Q8KLK5, EC 2.3.1.246
  4 malonyl-CoA + 4 H(+) = (3,5-dihydroxyphenyl)acetyl-CoA + 4 CO2 + 3 CoA + H2O [RHEA:44744] PMID:22492619
  Function: Involved in the biosynthesis of the nonproteinogenic amino acid monomer (S)-3,5-dihydroxyphenylglycine (Dpg) responsible of the production of vancomycin and teicoplanin antibiotics. Catalyzes the Claisen condensation of four molecules of malonyl-CoA to yield 3,5-dihydroxyphenylacetyl-CoA (DPA-CoA) and three free coenzyme A (CoA). DpgA requires the presence of the dehydratases DpgB and DpgD to facilitate the aromatization of the DPA-S-DgpA or DPA-S-CoA intermediate.
  Evidence for the pathway: curator inference (PMID:22492619)
